A pathway in Bos taurus.

Interactions:
- AR leads to GNB2L1 (RACK1) (Stimulation of Androgen receptor with DHT induces the interaction of ligand binding domain of AR with RACK1 in LNCaP cells(cell line))
- AR leads to PTK2 {P} (dashed line)
- AR leads to SRC {P} (Androgen stimulation leads to interaction of androgen receptor with SRC and p85 alpha subunit of PI3-kinase in HEK293 cells.)
- PTK2 {P} leads to PIK3R1 {P} (dashed line)
- SRC {P} leads to PIK3R1 {P} (dashed line)
- AR {P} leads to EGFR (Stimulation with synthetic androgen R1881 induces the interaction of AR with EGFR in PC3 cells.)
- AR {P} leads to FLNA (hinge region of AR interacts with FLNA in a ligand enhanced manner in LNCaP cells (cell line))
- AR {P} leads to CAV1 (DHT stimulation leads to the interaction between AR and CAV1 in PC3 cell lines.; Overexpression of CAV1 enhances AR-mediated transcriptional activity and increases the sensitivity of AR to ligand-dependent activation in HEK 293 cells.)
- AR {P} leads to PTEN (Stimulation of Androgen receptor with DHT induces the interaction of Androgen receptor with PTEN in LNCaP cells.)
- CDC42 leads to RHOA (dashed line)
- PIK3R2 {P} leads to RAC1 {GTP} (dashed line; DHT and testosterone induces activation of Rac1and CDC42 in LNCaP cells.)
- PIK3R2 {P} leads to AKT1 {P} (inhibited by PTEN; dashed line)
- RHOB leads to ROCK1 (dashed line; Testosterone stimulation leads to the activation of ROCK1 in DU145 and LNCaP cells.)
- ROCK2 leads to LIMK2 {P} (dashed line; Testosterone stimulation induces phoshorylation of LIMK2 in vitro.)
- LIMK2 {P} leads to DSTN {P} (dashed line; Testpsterone stimulation induces destrin phosphorylation in vitro)
- DSTN {P} leads to Actin polymerization (dashed line; Activation of RhoA/B and ROCK is implicated in membrane androgen receptor-dependent actin polymerization.)
- UBE2I leads to AR (Testosterone induces the sumoylation of Androgen receptor in HeLa cells.)
- FKBP4 leads to AR (Stimulation with DHT induces the interaction of FKBP52 with AR in rabbit reticulocyte.)
- STUB1 leads to AR (Stimulation with DHT induces the interaction of CHIP with NH2-terminal conserved motif of AR in COS-7 cells. CHIP functions as a negative regulator of AR transcriptional activity by promoting AR degradation.)
- AR leads to AR (dashed line)
- AR leads to ETV5 (DHT induces interaction between AR and ERM in CV-1 cells.)
- CCNE1 leads to AR (Androgen receptor interacts with CCNE1 in MDAH041 cells.)
- PSMC3IP leads to AR (AR interacts with TBPIP both in the presence and absence of DHT in LNCaP cells and in vitro. It acts as a positive regulator of AR transactivation.)
- ZMIZ1 leads to AR (Stimulation with DHT induces the interaction of androgen receptor with Zimp10 in CV1 cells. hZimp10 is capable of enhancing the sumoylation of AR.)
- CREB1 {P} leads to AR (Stimulation with DHT induces interaction of AR with CREB and this interaction is mediated by CBP in COS 7 cells.)
- TGFB1I1 leads to AR (AR interacts with ARA55 in H1299 human lung cancer cells in a ligand dependent manner.)
- SIRT1 leads to AR (SIRT1, a corepressor interacts with the conserved lysine motif of Androgen receptor in LNCaP cells.)
- PRDX1 leads to AR (Stimulation with DHT induces the interaction between Androgen Receptor and PRDX1 in COS-7 cells.)
- PIAS4 leads to AR (DNA binding domain of AR interacts with PIAS4 in vitro.)
- CCND1 leads to AR (N-terminal domain of AR interacts with Cyclin D1 in CV1 and LNCaP cells in a ligand-dependent manner and inhibits its transcriptional ability.)
- RAD9A leads to AR (Ligand binding domain of AR interacts with RAD9 in 293T cells and CWR22R cell lines.)
- DAXX leads to AR (Stimulation with Androgen induces the interaction of DAXX with N-terminal and the DNA-binding domain of AR in LNCaP and COS-1 cells.)
- KAT5 leads to AR (KAT5 acetylates AR in COS-7 cells.)
- CTNNB1 leads to AR (On stimulation with DHT, CTNNB1 interacts with AR in CV1 cells.; On stimulation with DHT, interaction of androgen receptor with TCF4 in CV1 cells.)
- RNF14 leads to AR (DHT induces the interaction between AR and ARA54 in HepG2, DU145 cells and enhances trans-activation of AR.)
- PCAF (KAT2B) leads to AR (PCAF acetylates AR at Lys-631, Lys-633, Lys-634by and thus enhances AR activity.)
- SMARCE1 leads to AR (Stimulation with DHT induces the interaction between Androgen receptor and BAF57 in LNCaP and LB1-Luc cells.)
- ZNF318 leads to AR (Stimulatio nwith DHT induces the interaction of TZF with activation function-1 (AF-1) domain of AR in LNCaP cells.)
- CREBBP leads to AR (AR interacts with CBP in COS-1 cells.)
- RB1 leads to AR (Stimualtion with DHT induces the interaction of NT and DB domain of AR with RB in DU145 cells.)
- AES (TLE5) leads to AR (R1881 induces the interaction of AES with N-terminal region of AR in PC3 cells. AES is acts as repressor of AR.)
- FOXO1 leads to AR (Foxo1 is recruited by liganded AR to the chromatin of AR target gene promoters, where it interferes with AR-DNA interactions.)
- NR0B2 leads to AR (On AR ligand dependant activation, NR0B2 interacts with AR at the NTD and LBD domain and inhibits AR transcriptional activity in yeast cells and CV-1 and CHO cells respectively.)
- NR2C2 leads to AR (DHT induces TR4 interaction with Androgen receptor in H1299 cells.)
- CALR leads to AR (On androgen stimulation, CALR interacts with AR in PC3 and Cos-7 cells and inhibits AR transcriptional activities in vivo.)
- EP300 leads to AR (On stimulation by DHT, EP300 acetylates ARat Lys residues at 631, 633,634 in DU145 cells.)
- JUN leads to AR (Stimulation with Androgen induces the interaction of region of AR between the DNA and ligand binding domains with the leucine zipper region of c-Jun in a ligand dependent manner in LNcap cells. c-Jun acts as both activator and repressor of AR.)
- CARM1 leads to AR (CARM1 an activator of AR interacts with AR.)
- KDM1A leads to AR (Stimulation with Androgen induces the interaction of LSD1 with AR in mouse testis. LSD1 demethylates histone and stimulate androgen receptor-dependent gene transcription.)
- PARK7 leads to AR (Androgen stimulates the interaction between Androgen receptor and PARK7 in LNCaP cells.)
- NCOR1 leads to AR (Stimulation with androgen induces the interaction of LBD domain of NCOR with AR in LNCaP cells.)
- FHL2 leads to AR (Stimulation with androgen receptor with DHT induces the interaction of androgen receptor with FHL2 in CV1 cells.)
- SMAD4 leads to AR (Stimulation with androgen induces the interaction of SMAD4 with DB and LB domains of AR in LNCaP cells.)
- NCOA4 leads to AR (DHT and testosterone induces the interaction between AR and ARA70 in HepG2, DU145 cells and yeast.)
- NCOA3 leads to AR (DHT induces the interaction of NCOA3 with N-terminal and ligand binding domiains of Androgen receptor in Yeast cells.)
- BAG1 leads to AR (BAG1L interacts with NH2-terminal region of AR in COS-7 cells.)
- GSK3B leads to AR (Upon stimulation of Androgen receptor with androgen leads to the interaction and phosphorylation of ligand binding domain of AR by GSK3beta in DU-145, LNCaP , PC3 and COS-1 cells(cell line). This results in the suppression of androgen receptor activity.)
- PATZ1 leads to AR (Stimulation with androgen induces the interaction of AR with PATZ in CV-1 cells.)
- PATZ1 leads to RNF4 (PATZ1 interacts with RNF4 in CV-1 cells.)
- RNF4 leads to AR (AR interacts with RNF4 in CV-1 cells.)
- MDM2 leads to AR (AR and HDAC1 are ubiquitinated by MDM2 in response to Androgen in LNCaP cells.)
- MDM2 leads to HDAC1 (AR and HDAC1 are ubiquitinated by MDM2 in response to Androgen in LNCaP cells.)
- HDAC1 leads to AR (On androgen stimulation, HDAC1 interacts with AR and induces the deacetylation of AR in COS-7 cells.)
- PIAS2 leads to AR (Testosterone induces the interaction between Androgen Receptor and ARIP3 in HeLa, COS-1 and mammalian cells and in vitro.; low amounts of coexpressed ARIP3 enhanced AR-dependent transactivation up to 4-fold, but the effect vanished gradually with increasing amounts of ARIP3 expression plasmid in COS-1 cells.)
- RAN leads to AR (ARA24 interacting with AR from the DHT-treated LNCaP cells)
- BRCA1 leads to AR (DHT induces interaction of AR with BRCA1 in prostate cancer DU145 and PC-3 cells .)
- RELA leads to AR (Testosterone induces the between Androgen Receptor and RELA in COS-1 cells.)
- RUNX2 leads to AR (Stimulation with DHT induces the interaction of DNA binding domain of AR with PST and RUNT domians of RUNX2 in MC3T3-E1 and PC3 cells. AR abrogates RUNX2 its recruitment to DNA.)
- MYST2 (KAT7) leads to AR (DHT induces the interaction between AR and HBO1 in CV-1 and PC-3 cells.)
- NCOA1 leads to AR (SRC-1 and TIF2 forms a complex and interacts with AR in LNCaP and androgen independent CDC2 cells.)
- UBE3A leads to AR (Stimulation with R1881 induces interaction between E6-AP and androgen receptor in prostrate cancer cell lines.)
- PIAS1 leads to AR (Stimulation with Androgen indices the interaction of iDNA binding domain of Androgen receptor interacts with LXXLL motifs of PIAS1 in COS-1 cells. PIAS1 acts as both coactivator and repressor of androgen receptor.)
- SMAD3 leads to AR (Stimulation with Androgen induces the interaction of SmAD3 withLB domina of AR in LNCaP cells. SmAD3 acts as both coactivator and repressor of AR.)
- SMAD3 -> KLK3 RNA (transcription/translation) (SMAD3 which acts both coactivator and repressor of AR induces the expression of PSA in LNCaP cells.)
- RNF6 leads to AR (RNF6 ubiquitinates AR at Lys-846 and Lys-848 in CWR-R1, LNCaP and COS-1 cells.)
- RNF6 -> RLN1 (transcription/translation) (dashed line; RNF6, an coactivator of AR induces the expression of RLN1.)
- RNF6 -> BMF RNA (transcription/translation) (this step -> PPAP2A (PLPP1) RNA (transcription/translation); dashed line)
- PAK6 leads to AR (Stimulation with androgen induces the interaction PAK6 with DB and LB domain of AR in CV1 cells. PAK6 is an activator of AR.)
- SIN3A leads to HDAC1 (DHT induces the interaction between TGIF and SIN3A and HDAC1 in CV1 cells.This complex suppresses AR transactivation.)
- PIAS3 leads to AR (DHT stimulation induces the interaction of PIAS3 with AR in LNCaP cells. PIAS3 acts as both activator and repressor of AR.)
- SP1 leads to AR (Stimulation with Androgen induces the interaction of SP1 with AR in LNCaP-FGC and SK-N-BE(2)-C cells.)
- SP1 -> CDKN1A RNA (transcription/translation) (Stimulation with Androgen induces the interaction of SP1 with AR which results in the induction of p21 transcription in SK-N-BE(2)-C tumor cells.)
- STAT3 leads to AR (DHT induces the interaction between Androgen receptor and STAT3 in LNCaP cells.)

Also drawn, without a connecting line: RAC1 {GTP}

Genes and proteins (87): KDM1A, BMF, PIAS3, SIRT1, SMARCE1, RNF6, NR2C2, RAD9A, RHOA, RHOB, PSMC3IP, SMAD4, FKBP4, NCOR2, PIAS1, SUMO1, AR, RUNX2, RAC1, PRDX1, KAT2B, CDC42, NCOR1, STAT3, ROCK1, EGFR, HDAC1, PIK3R2, CREB1, FOXO1, KAT7, SIN3A, DSTN, RB1, TLE5, CARM1, PATZ1, TGIF1, PLPP1, NCOA3, ZNF318, SMAD3, PARK7, ZMIZ1, CDKN1A, EFCAB6, DAXX, RELA, BAG1, LIMK2, MDM2, STUB1, SP1, ROCK2, PTK2, PAK6, UBE3A, ETV5, NR0B2, CAV1, SRC, NCOA1, RAN, RNF14, PIAS4, FLNA, EP300, CTNNB1, RACK1, CALR, PIK3R1, AKT1, PTEN, UBE2I, PIAS2, BRCA1, CCND1, FHL2, CREBBP, NCOA4, JUN, NCOA2, GSK3B, TGFB1I1, KAT5, CCNE1, RNF4

Pathway name: Androgen receptor signaling pathway
Bos taurus pathway, WikiPathways WP1014
This pathway was inferred from Homo sapiens pathway WP138 with a 96.0% conversion rate.
Classified as: androgen signaling pathway

Androgens, mainly testosterone and 5alpha-dihydrotestosterone (DHT) play significant role in the growth and development of the male reproductive organs. These steroid hormones bring about their biological functions through their associations with Androgen receptor (AR), a 110 KDa ligand dependent transcription factor that falls under the group of nuclear receptor superfamily. DHT binds the receptor with high affinity compared to testosterone. The AR gene is located in the X chromosome at Xq11-12 site. AR is cytosolic protein, which in the ligand unbound state, is present as a complex with various Heat shock proteins primarily Hsp70, 90 and 56 as well as p23. Upon ligand binding, it dissociates from the complex. AR is found to be expressed in a number of tissues and cells including prostate, testis, seminal vescicle, epididymis, skin, skeletal muscle, cardiac muscle, liver and central nervous system. The protein has four functional domains- an N terminal domain (NTD), a DNA binding domain (DBD), a hinge region and a Ligand binding Domain (LBD). The DBD is a 658 amino acid residue region that has ZNF motifs which allows it bind to DNA. The rest of the domains are involved in dimerization and ligand binding. Two phosphorylation events are proposed to play very important role in the activation of the receptor upon ligand binding. The first phosphorylation event releases the ligand binding domain for hormone binding. The subsequent phosphorylation event is triggered upon hormone binding. Activated AR upon ligand binding undergoes conformational change to form a homodimer and interacts tightly with the Androgen Response Element (ARE). The androgen receptor is known to bind to many co-regulators at different time points and in different cell types. This DNA protein complex triggers the expression of various target genes that are associated with the male phenotype. Modulation of the AR activity is carried out by several transcription factors like ARA70, TR4, SRC family members and CBP/p300 and other associated proteins. FXXLF and WXXLF motifs containing coactivators such as the p160 members bind with the AF2 region of the Ligand Binding Domain of the AR. Androgen receptors are known to induce apoptosis under certain conditions. Various regulators that regulate androgen induced apoptosis include BRCA1 and Smad3 and Akt. Mutation in AR are also known to be associated in a number of diseases including spinal and bulbar muscular atrophy (SBMA) or Kennedy's disease and Androgen Insensitivity syndrome (AIS). Abnormal amplification of the androgen gene as well as deregulation of AR gene expression have been shown to be associated with prostate cancer.


Please access this pathway at NetSlim database.

If you use this pathway, please cite the following paper:
Kandasamy, K., Mohan, S. S., Raju, R., Keerthikumar, S., Kumar, G. S. S., Venugopal, A. K., Telikicherla, D., Navarro, J. D., Mathivanan, S., Pecquet, C., Gollapudi, S. K., Tattikota, S. G., Mohan, S., Padhukasahasram, H., Subbannayya, Y., Goel, R., Jacob, H. K. C., Zhong, J., Sekhar, R., Nanjappa, V., Balakrishnan, L., Subbaiah, R., Ramachandra, Y. L., Rahiman, B. A., Prasad, T. S. K., Lin, J., Houtman, J. C. D., Desiderio, S., Renauld, J., Constantinescu, S. N., Ohara, O., Hirano, T., Kubo, M., Singh, S., Khatri, P., Draghici, S., Bader, G. D., Sander, C., Leonard, W. J. and Pandey, A. (2010). NetPath: A public resource of curated signal transduction pathways.  Genome Biology . 11:R3.

Diagram labels: Androgen Receptor Signaling Pathway; LEGEND; Protein; mRNA; Enzyme Complex; Protein - protein dissociation; Leads to through unknown mechanism; Negative regulation of gene expression; Auto catalysis; Demethylation; Palmitoylation; Proteolytic cleavage; Induced catalysis; Induced activation; Small molecule; Molecule; Translocation; Negative regulators; Positive regulators; Plasma membrane; Cytoplasm; Extracellular; Endosome; Endoplasmic reticulum; Golgi apparatus; Mitochondrion; Nucleus
Notes on components:
- PTK2 {P}: DHT and testosterone induces phosphorylation of FAK in LNCaP cells.
References:
- Kandasamy K et al. (2010) NetPath: a public resource of curated signal transduction pathways. Genome Biol. PMID 20067622